High-affinity gluconate transporter (gntP, b4321, UniProt P0AC94); also called Gluconate permease 3, Gnt-III system

Organism: Escherichia coli K-12 MG1655
Location: Cell inner membrane; Multi-pass membrane protein
General function: Involved in gluconate transmembrane transporter activity
Specific function: High-affinity gluconate transporter with fairly broad specificity, including low affinity for glucuronate, several disaccharides, and some hexoses, but not glucose

Metabolites
D-Fructuronate; Gluconic acid; Hydrogen ion

Gene Ontology
Component: cell part; membrane
Function: carboxylic acid transmembrane transporter activity; gluconate transmembrane transporter activity; monocarboxylic acid transmembrane transporter activity; organic acid transmembrane transporter activity; substrate-specific transmembrane transporter activity; transmembrane transporter activity; transporter activity
Process: carboxylic acid transport; establishment of localization; gluconate transport; monocarboxylic acid transport; organic acid transport; transport

References
PMID 9278503, PMID 7610040, PMID 15919996, PMID 16738553, PMID 8550444